Organism: Mus musculus
Assembly: Heterononamer

Components:
- Gp5 (Platelet glycoprotein V, UniProt O08742), 1 copy
- Gp1ba (Platelet glycoprotein Ib alpha chain, UniProt O35930), 2 copies
- Gp9 (Platelet glycoprotein IX, UniProt O88186), 2 copies
- Gp1bb (Platelet glycoprotein Ib beta chain, UniProt P56400), 2 copies
- Flna (Filamin-A, UniProt Q8BTM8), 2 copies

Ligands: von Willebrand factor (Q8CIZ8)
Evidence: biological system reconstruction evidence based on inference from background scientific knowledge used in manual assertion (ECO:0005547)
References: PMID 23336709

Complex: Glycoprotein Ib-IX-V-Filamin-A complex
Complex Portal accession: CPX-118

The cytoplasmic domain of GPIBA of the GPIb-IX-V complex (CPX-115) binds to actin filaments through Filamin A. This may serve to anchor the complex and help it to withstand high shear stress and also enable communication with the actin cytoskeleton. The complex plays an important role in mediating the initial tethering and rolling of circulating platelets to a damaged blood vessel wall, for maintaining normal platelet integrity and shape and regulating platelet activation.

Gene Ontology: release of sequestered calcium ion into cytosol (GO:0051209); positive regulation of platelet activation (GO:0010572); blood coagulation, intrinsic pathway (GO:0007597); megakaryocyte development (GO:0035855); glycoprotein Ib-IX-V complex (GO:1990779); transmembrane signaling receptor activity (GO:0004888)